Organisms with evidence: Hordeum vulgare, Triticum aestivum, Arabidopsis thaliana
Source: MetaCyc

Steps:
1. UDP-α-D-glucose + a 1,3-β-D-glucan => a 1,3-β-D-glucan + UDP (EC 2.4.1.34)
   enzyme: callose synthase [Hordeum vulgare], encoded by GSL1 (Q7Y1B7)
   enzyme: 1,3-beta-glucan synthase [Triticum aestivum], encoded by GSL (Q4JHU5)
   enzyme: callose synthase [Arabidopsis thaliana], encoded by CalS7 (At1g06490)

Genes (3): GSL1, GSL, CalS7

Pathway name: 1,3-β-D-glucan biosynthesis

Identifier: PWY-6773
Synonyms: 1,3-β-D-glucan biosynthesis; callose biosynthesis
Pathway class: Polysaccharide Biosynthesis
Expected taxonomic range: Eukaryota; Archaea; Bacteria
